Ortholog: NADPH-dependent diflavin oxidoreductase
KEGG ortholog K00535
Symbol: NDOR1, TAH18
EC: 1.18.1.-

Genes in model organisms
- Homo sapiens (human): NDOR1
- Drosophila melanogaster (fruit fly): CG13667
- Arabidopsis thaliana (thale cress): AT3G02280
- Oryza sativa japonica (Japanese rice): 4324160
